Organism: Escherichia coli (strain ATCC 8739 / DSM 1576 / NBRC 3972 / NCIMB 8545 / WDCM 00012 / Crooks)

Sub-pathway: spermidine from putrescine
Step 1 of 1: Polyamine aminopropyltransferase, gene speE (EcolC_3538), UniProt B1IQL9, EC 2.5.1.16
  S-adenosyl 3-(methylsulfanyl)propylamine + putrescine = S-methyl-5'-thioadenosine + spermidine + H(+) [RHEA:12721]
  Location: Cytoplasm
  Function: Catalyzes the irreversible transfer of a propylamine group from the amino donor S-adenosylmethioninamine (decarboxy-AdoMet) to putrescine (1,4-diaminobutane) to yield spermidine.
  Evidence for the pathway: by sequence model

Pathway: spermidine biosynthesis (amine and polyamine biosynthesis) in Escherichia coli (strain ATCC 8739 / DSM 1576 / NBRC 3972 / NCIMB 8545 / WDCM 00012 / Crooks).
